ABCB4
Type: protein
Organism: Homo sapiens
Identifier: P21439
Protein name: Phosphatidylcholine translocator ABCB4

Curated causal relations that act on it:
- NR1H4 (Bile acid receptor) increases the expression of ABCB4 by transcriptional regulation (indirect).
  Evidence (PMID 14527955; Homo sapiens, hepatocyte): Here we show that the MDR3 gene is trans-activated by the farnesoid X receptor (FXR) via a direct binding of FXR/retinoid X receptor alpha heterodimers to a highly conserved inverted repeat element (a FXR response element) at the distal promoter (-1970 to -1958).